resolvin D2 + NAD(+) = 16-oxoresolvin D2 + NADH + H(+)
Rhea reaction RHEA:53588

Left side:
- resolvin D2 [resolvin D2(1−)]: CHEBI:133367; formula C22H31O5, charge -1; SMILES CC/C=C\C[C@H](O)[C@H](O)/C=C/C=C/C=C\C=C\[C@@H](O)C/C=C\CCC(=O)[O-]
- NAD(+) [NAD(1−)]: CHEBI:57540; formula C21H26N7O14P2, charge -1; SMILES NC(=O)c1ccc[n+]([C@@H]2O[C@H](COP(=O)([O-])OP(=O)([O-])OC[C@H]3O[C@@H](n4cnc5c(N)ncnc54)[C@H](O)[C@@H]3O)[C@@H](O)[C@H]2O)c1
Right side:
- 16-oxoresolvin D2 [16-oxoresolvin D2(1−)]: CHEBI:137498; formula C22H29O5, charge -1; SMILES CC/C=C\C[C@H](O)C(=O)/C=C/C=C/C=C\C=C\[C@@H](O)C/C=C\CCC(=O)[O-]
- NADH [NADH(2−)]: CHEBI:57945; formula C21H27N7O14P2, charge -2; SMILES NC(=O)C1=CN([C@@H]2O[C@H](COP(=O)([O-])OP(=O)([O-])OC[C@H]3O[C@@H](n4cnc5c(N)ncnc54)[C@H](O)[C@@H]3O)[C@@H](O)[C@H]2O)C=CC1
- H(+) [hydron]: CHEBI:15378; formula H, charge 1; SMILES [H+]
Reaction SMILES (left to right): CC/C=C\C[C@H](O)[C@H](O)/C=C/C=C/C=C\C=C\[C@@H](O)C/C=C\CCC(=O)[O-].NC(=O)C1=CC=C[N+]([C@@H]2O[C@H](COP(=O)([O-])OP(=O)([O-])OC[C@H]3O[C@@H](N4C=NC5=C4N=CN=C5N)[C@H](O)[C@@H]3O)[C@@H](O)[C@H]2O)=C1>>CC/C=C\C[C@H](O)C(=O)/C=C/C=C/C=C\C=C\[C@@H](O)C/C=C\CCC(=O)[O-].NC(=O)C1=CN([C@@H]2O[C@H](COP(=O)([O-])OP(=O)([O-])OC[C@H]3O[C@@H](N4C=NC5=C4N=CN=C5N)[C@H](O)[C@@H]3O)[C@@H](O)[C@H]2O)C=CC1.[H+]
Status: approved, chemically balanced.

Enzymes curated in Swiss-Prot (6 proteins, 6 organisms):
- Homo sapiens (Human): HPGD, 15-hydroxyprostaglandin dehydrogenase [NAD(+)] (P15428; physiological direction left-to-right; experimental; PMID:22844113)
- Bos taurus (Bovine): HPGD, 15-hydroxyprostaglandin dehydrogenase [NAD(+)] (Q3T0C2; physiological direction left-to-right; by similarity)
- Cavia porcellus (Guinea pig): HPGD, 15-hydroxyprostaglandin dehydrogenase [NAD(+)] (P70684; physiological direction left-to-right; by similarity)
- Macaca fascicularis (Crab-eating macaque) (Cynomolgus monkey): HPGD, 15-hydroxyprostaglandin dehydrogenase [NAD(+)] (Q8MJY8; physiological direction left-to-right; by similarity)
- Mus musculus (Mouse): Hpgd, 15-hydroxyprostaglandin dehydrogenase [NAD(+)] (Q8VCC1; physiological direction left-to-right; by similarity)
- Rattus norvegicus (Rat): Hpgd, 15-hydroxyprostaglandin dehydrogenase [NAD(+)] (O08699; physiological direction left-to-right; by similarity)

Literature: PMID:22844113
